Relations of Homo sapiens TLN1 in PhosphoSitePlus, through Pathway Commons

TLN1 has its phosphorylation controlled by CDK5 [PMID 18088087, 18452278, 18669648, 19363486, 19415658, 19651622 and 29 more].